A KEGG ortholog group

## Functional classification
- KEGG Orthology (KO) > Not Included in Pathway or Brite > Poorly characterized > General function prediction only

Name of this ortholog: LemA protein
KEGG ortholog K03744
Symbol: lemA

## Genes in model organisms
- Pseudomonas aeruginosa PAO1: PA0537, PA4369

## Cross-references
- COG: COG1704
